Phosphatidylinositol Phosphate Metabolism (SMP0000463, PW000168)

Organism: Homo sapiens
Category: Metabolite Pathway / Metabolic

Description:
Phosphatidylinositol phosphates, or phosphoinositides, are intracellular signaling lipids. Seven different phosphoinositides have been identified in mammals, each distinguished by the number and/or position of the phosphate groups on the inositol ring. The inositol can be mono-, di-, or triphosphorylated, with the remaining phosphoinositides being isomers of these three forms. Phosphoinositides regulate a variety of signal transduction processes, thus playing a number of important roles in the cell, such as actin cytoskeletal reorganization, membrane transport, and cell proliferation. They may also affect protein localization, aggregation, and activity by acting as secondary messengers. The ability of the cell to recognize the different types of phosphoinositides as different cellular signals means that their synthesis and metabolism must be tightly regulated. Synthesis begins with the attachment of an inositol phosphate head group to diacylglycerol via a phospholipase C enzyme, creating a phosphoinositide. Conversion between the different types of phosphoinositides is then done by a number of specific phosphoinositide kinases and phosphatases, which add (kinase) and remove (phosphatase) phosphates from the inositol ring. The specific localization and regulation of the phosphoinositide kinases and phosphatases thus controls the activity of the phosphoinositides. While the phosphoinositides are always located in the membrane, their particular kinases and phosphatases may be found in the cytoplasm or in the membrane of the cell or cell organelles.

Steps:
1. myo-Inositol + CDP-DG(16:0/18:1(9Z)) => Cytidine monophosphate + PI(16:0/18:1(9Z)); catalyst: CDP-diacylglycerol--inositol 3-phosphatidyltransferase (CDIPT); EC 2.7.8.11; in Cell Membrane
2. Adenosine triphosphate + PI(16:0/18:1(9Z)) => PIP(18:1(9Z)/16:0) + Adenosine diphosphate; catalyst: Phosphatidylinositol 4,5-bisphosphate 3-kinase catalytic subunit alpha isoform (PIK3CD, PIK3R1); EC 2.7.1.153; in Cell Membrane
3. PIP(18:1(9Z)/16:0) + Water => Phosphate + PI(16:0/18:1(9Z)); catalyst: Synaptojanin-1 (SYNJ1); EC 3.1.3.36; in Cell Membrane
4. Adenosine triphosphate + PI(16:0/18:1(9Z)) => PIP(18:1(9Z)/16:0) + Adenosine diphosphate; catalyst: Phosphatidylinositol 3-kinase catalytic subunit type 3 (PIK3C3, PIK3R4, AMBRA1, BECN1); EC 2.7.1.137; in Cell Membrane
5. Adenosine triphosphate + PIP(18:1(9Z)/16:0) => PIP2(16:0/18:1(9Z)) + Adenosine diphosphate; catalyst: Phosphatidylinositol-5-phosphate 4-kinase type-2 alpha (PIP4K2A); EC 2.7.1.149; in Cytosol
6. PIP2(16:0/18:1(9Z)) + Adenosine triphosphate => Adenosine diphosphate + PIP3(16:0/18:1(9Z)); catalyst: Phosphatidylinositol 4-phosphate 5-kinase type-1 alpha (PIP5K1A); EC 2.7.1.68; in Cell Membrane
7. PIP3(16:0/18:1(9Z)) + Water => PIP2(16:0/18:1(9Z)) + Phosphate; catalyst: Synaptojanin-1 (SYNJ1); EC 3.1.3.36; in Cell Membrane
8. PIP2(16:0/18:1(9Z)) + Water => Phosphate + PIP(18:1(9Z)/16:0); catalyst: Type II inositol 3,4-bisphosphate 4-phosphatase (INPP4B); EC 3.1.3.66; in Cytosol
9. PIP(18:1(9Z)/16:0) + Adenosine triphosphate => PIP2(16:0/18:1(9Z)) + Adenosine diphosphate; catalyst: 1-phosphatidylinositol 3-phosphate 5-kinase (FIG4, VAC14, PIKFYVE); EC 2.7.1.150; in Cell Membrane
10. PIP2(16:0/18:1(9Z)) + Water => PIP(18:1(9Z)/16:0) + Phosphate; catalyst: Synaptojanin-1 (SYNJ1); EC 3.1.3.36; in Cell Membrane
11. PIP(18:1(9Z)/16:0) + Adenosine triphosphate => PIP2(16:0/18:1(9Z)) + Adenosine diphosphate; catalyst: Phosphatidylinositol 4-phosphate 5-kinase type-1 alpha (PIP5K1A); EC 2.7.1.68; in Cell Membrane
12. PIP3(16:0/18:1(9Z)) + Water => PIP2(16:0/18:1(9Z)) + Phosphate; catalyst: 72 kDa inositol polyphosphate 5-phosphatase (INPP5E); EC 3.1.3.36; in Cell Membrane
13. PIP3(16:0/18:1(9Z)) + Water => PIP2(16:0/18:1(9Z)) + Phosphate; catalyst: Phosphatidylinositol 3,4,5-trisphosphate 5-phosphatase 1 (INPP5D); EC 3.1.3.86; in Cell Membrane
14. PIP3(16:0/18:1(9Z)) + Water => Phosphate + PIP2[4,5](16:0/18:1(9Z)); catalyst: Phosphatidylinositol 3,4,5-trisphosphate 3-phosphatase and dual-specificity protein phosphatase PTEN (PTEN); in Cell Membrane
15. PIP2[4,5](16:0/18:1(9Z)) + Water => Phosphate + PIP[5'](16:0/18:1(9Z)); catalyst: Phosphatidylinositol 3,4,5-trisphosphate 5-phosphatase 1 (INPP5D); EC 3.1.3.86; in Cell Membrane
16. PIP[5'](16:0/18:1(9Z)) + Water => Phosphate + PI(16:0/18:1(9Z)); catalyst: Synaptojanin-1 (SYNJ1); EC 3.1.3.36; in Cell Membrane
17. Adenosine triphosphate + PI(16:0/18:1(9Z)) => Adenosine diphosphate + PIP[5'](16:0/18:1(9Z)); catalyst: Polyphosphoinositide phosphatase (FIG4, VAC14, PIKFYVE); EC 3.1.3.-; in Cell Membrane
18. PIP[5'](16:0/18:1(9Z)) + Adenosine triphosphate => Adenosine diphosphate + PIP2[4,5](16:0/18:1(9Z)); catalyst: Phosphatidylinositol-5-phosphate 4-kinase type-2 alpha (PIP4K2A); EC 2.7.1.149; in Cell Membrane
19. PIP2[4,5](16:0/18:1(9Z)) + Water => PIP[4'](16:0/18:1(9Z)) + Phosphate; catalyst: 72 kDa inositol polyphosphate 5-phosphatase (INPP5E); EC 3.1.3.36; in Cell Membrane
20. PIP[4'](16:0/18:1(9Z)) + Water => Phosphate + PI(16:0/18:1(9Z)); catalyst: Synaptojanin-1 (SYNJ1); EC 3.1.3.36; in Cell Membrane
21. Adenosine triphosphate + PI(16:0/18:1(9Z)) => Adenosine diphosphate + PIP[5'](16:0/18:1(9Z)); catalyst: Phosphatidylinositol 4-phosphate 5-kinase type-1 alpha (PIP5K1A); EC 2.7.1.68; in Cell Membrane
22. Adenosine triphosphate + PI(16:0/18:1(9Z)) => PIP[4'](16:0/18:1(9Z)) + Adenosine diphosphate; catalyst: Phosphatidylinositol 4-kinase alpha (PI4KA); EC 2.7.1.67; in Cell Membrane
23. PIP[4'](16:0/18:1(9Z)) + Adenosine triphosphate => PIP2(16:0/18:1(9Z)) + Adenosine diphosphate; catalyst: Phosphatidylinositol 4,5-bisphosphate 3-kinase catalytic subunit alpha isoform (PIK3CD, PIK3R1); EC 2.7.1.153; in Cell Membrane
24. PIP[4'](16:0/18:1(9Z)) + Adenosine triphosphate => PIP2(16:0/18:1(9Z)) + Adenosine diphosphate; catalyst: Phosphatidylinositol 4-phosphate 3-kinase C2 domain-containing subunit alpha (EGFR, PIK3C2A, ERBB2); EC 2.7.1.154; in Cell Membrane
25. PIP[4'](16:0/18:1(9Z)) + Adenosine triphosphate => Adenosine diphosphate + PIP2[4,5](16:0/18:1(9Z)); catalyst: Phosphatidylinositol 4-phosphate 5-kinase type-1 alpha (PIP5K1A); EC 2.7.1.68; in Cell Membrane
26. PIP2[4,5](16:0/18:1(9Z)) + Water => PIP[4'](16:0/18:1(9Z)) + Phosphate; catalyst: Synaptojanin-1 (SYNJ1); EC 3.1.3.36; in Cell Membrane
27. PIP2[4,5](16:0/18:1(9Z)) + Water => PIP[4'](16:0/18:1(9Z)) + Phosphate; catalyst: Phosphatidylinositol 3,4,5-trisphosphate 5-phosphatase 1 (INPP5D); EC 3.1.3.86; in Cell Membrane
28. PIP2[4,5](16:0/18:1(9Z)) + Adenosine triphosphate => Adenosine diphosphate + PIP3(16:0/18:1(9Z)); catalyst: Phosphatidylinositol 4,5-bisphosphate 3-kinase catalytic subunit alpha isoform (PIK3CD, PIK3R1); EC 2.7.1.153; in Cell Membrane
29. PIP2[4,5](16:0/18:1(9Z)) + Water => DG(16:0/18:1(9Z)/0:0) + Inositol 1,4,5-trisphosphate; catalyst: 1-phosphatidylinositol 4,5-bisphosphate phosphodiesterase beta-1 (PLCB1); EC 3.1.4.11; in Cell Membrane

Linked pathways:
Inositol Phosphate Metabolism (SMP0000462) via myo-Inositol, Inositol 1,4,5-trisphosphate

Proteins:
Phosphatidylinositol 4-kinase alpha (PI4KA, P42356); CDP-diacylglycerol--inositol 3-phosphatidyltransferase (CDIPT, O14735); Phosphatidylinositol 3,4,5-trisphosphate 3-phosphatase and dual-specificity protein phosphatase PTEN (PTEN, P60484); 72 kDa inositol polyphosphate 5-phosphatase (INPP5E, Q9NRR6); Synaptojanin-1 (SYNJ1, O43426); Activating molecule in BECN1-regulated autophagy protein 1 (AMBRA1, Q9C0C7); Polyphosphoinositide phosphatase (FIG4, Q92562); Type II inositol 3,4-bisphosphate 4-phosphatase (INPP4B, O15327); EGFR protein (EGFR, Q504U8); Beclin-1 (BECN1, Q14457); Phosphoinositide 3-kinase regulatory subunit 4 (PIK3R4, Q99570); Phosphatidylinositol-5-phosphate 4-kinase type-2 alpha (PIP4K2A, P48426); Receptor tyrosine-protein kinase erbB-2 (ERBB2, P04626); Phosphatidylinositol 4-phosphate 5-kinase type-1 alpha (PIP5K1A, Q99755); Protein VAC14 homolog (VAC14, Q08AM6); Phosphatidylinositol 3,4,5-trisphosphate 5-phosphatase 1 (INPP5D, Q92835); Phosphatidylinositol-4-phosphate 3-kinase C2 domain-containing subunit alpha (PIK3C2A, O00443); Phosphatidylinositol 3-kinase regulatory subunit alpha (PIK3R1, P27986); Phosphatidylinositol 3-kinase catalytic subunit type 3 (PIK3C3, Q8NEB9); 1-phosphatidylinositol 4,5-bisphosphate phosphodiesterase beta-1 (PLCB1, Q9NQ66); Phosphatidylinositol-4,5-bisphosphate 3-kinase catalytic subunit delta isoform (PIK3CD, O00329); 1-phosphatidylinositol-3-phosphate 5-kinase (PIKFYVE, Q9Y2I7)

Metabolites:
Adenosine diphosphate; Adenosine triphosphate; CDP-DG(16:0/18:1(9Z)); Cytidine monophosphate; DG(16:0/18:1(9Z)/0:0); Inositol 1,4,5-trisphosphate; PI(16:0/18:1(9Z)); PIP(18:1(9Z)/16:0); PIP2(16:0/18:1(9Z)); PIP2[4,5](16:0/18:1(9Z)); PIP3(16:0/18:1(9Z)); PIP[4'](16:0/18:1(9Z)); PIP[5'](16:0/18:1(9Z)); Phosphate; Water; myo-Inositol

References:
PMID 11493657, PMID 10187762, PMID 15979509, PMID 15481814, PMID 11926986, PMID 19196244, PMID 19580826, PMID 11395417, PMID 9407135, PMID 14702039, PMID 15616553